Subunit: RANBP9
Organism: Homo sapiens

Complexes listed under this subunit:
ARMC8, GID4, RANBP9, GID8 [PDB; PDB:7nsc]
RANBPM-SMP1 complex: TMEM50A, RANBP9 [CORUM, Compleat; PMID 15014887]
PLXNA1-RANBPM complex: RANBP9, PLXNA1 [CORUM, Compleat; PMID 16672672]
PLXNA2-RANBPM complex: PLXNA2, RANBP9 [CORUM, Compleat; PMID 16672672]
PLXNA3-RANBPM complex: PLXNA3, RANBP9 [CORUM, Compleat; PMID 16672672]
PLXNA4-RANBPM complex: RANBP9, PLXNA4 [CORUM, Compleat; PMID 16672672]
CTLH complex: MAEA, ARMC8, RANBP9, RMND5A, MKLN1 [CORUM, Compleat; PMID 17467196]
HT_DM_Cluster72: ACBD5, RANBP10, CCDC149, ACBD4, RANBP9, GID8 [Compleat; PMID 22036573]
RANBPM-Muskelin-TWA1-HSMpp8 complex: RANBP9, MPHOSPH8, GID8, MKLN1 [CORUM, Compleat; PMID 12559565]
FBP degradation complex: MAEA, ARMC8, GID4, SPRYD3, FBXW5, RMND5B, RANBP9, WDR26, RMND5A, GID8 [Compleat; PMID 16554755]
GID E3 ubiquitin ligase complex, RMND5B-RANBP9 variant: YPEL5, MAEA, ARMC8, GID4, RMND5B, RANBP9, WDR26, GID8, MKLN1 [ComplexPortal; PMID 14755292, 35682545, 33905682; PDB:7NSC]
GID E3 ubiquitin ligase complex, RMND5A-RANBP9 variant: YPEL5, MAEA, ARMC8, GID4, RANBP9, WDR26, RMND5A, GID8, MKLN1 [ComplexPortal; PMID 14755292, 35682545, 33905682; PDB:7NSC]